Ecoli-GEM: Glycolysis/Gluconeogenesis
Organism: Escherichia coli str. K-12 substr. MG1655
23 reactions and 36 genes.

- D-Glycerate 2-phosphate <-> H2O + Phosphoenolpyruvate in the cytosol. Enolase (EC 4.2.1.11), encoded by eno.
- ADP + H+ + Phosphoenolpyruvate -> ATP + Pyruvate in the cytosol. Pyruvate kinase (EC 2.7.1.40), encoded by pykA or pykF.
- CoA + NAD+ + Pyruvate -> Acetyl-CoA + CO2 + NADH in the cytosol. Pyruvate dehydrogenase (EC 1.8.1.4, 1.2.1.51, 1.2.4.1, 2.3.1.12), encoded by aceF and lpd and aceE.
- ATP + H2O + Pyruvate -> AMP + 2 H+ + Phosphoenolpyruvate + Phosphate in the cytosol. Phosphoenolpyruvate synthase (EC 2.7.9.2), encoded by ppsA.
- D-Glucose 1-phosphate + H2O -> D-Glucose + Phosphate in the periplasm. Glucose-1-phosphatase (EC 3.1.3.10), encoded by agp or phoA.
- D-Glycerate 2-phosphate <-> 3-Phospho-D-glycerate in the cytosol. Phosphoglycerate mutase (EC 5.4.2.1, 5.4.2.11, 5.4.2.12), encoded by gpmA or gpmM.
- 3-Phospho-D-glycerate + ATP <-> 3-Phospho-D-glyceroyl phosphate + ADP in the cytosol. Phosphoglycerate kinase (EC 2.7.2.3), encoded by pgk.
- Glyceraldehyde 3-phosphate + NAD+ + Phosphate <-> 3-Phospho-D-glyceroyl phosphate + H+ + NADH in the cytosol. Glyceraldehyde-3-phosphate dehydrogenase (EC 1.2.1.12, 1.2.1.59), encoded by gapA.
- D-Fructose 6-phosphate <-> Dihydroxyacetone + Glyceraldehyde 3-phosphate in the cytosol. Fructose 6-phosphate aldolase (EC 4.1.2), encoded by fsaA or fsaB.
- D-Fructose 1,6-bisphosphate <-> Dihydroxyacetone phosphate + Glyceraldehyde 3-phosphate in the cytosol. Fructose-bisphosphate aldolase (EC 4.1.2.13), encoded by fbaA or fbaB.
- Dihydroxyacetone phosphate <-> Glyceraldehyde 3-phosphate in the cytosol. Triose-phosphate isomerase (EC 5.3.1.1), encoded by tpiA.
- D-Fructose 1,6-bisphosphate + H2O -> D-Fructose 6-phosphate + Phosphate in the cytosol. Fructose-bisphosphatase (EC 3.1.3.11), encoded by fbp or glpX or yggF or yidA.
- ATP + D-Fructose 6-phosphate -> ADP + D-Fructose 1,6-bisphosphate + H+ in the cytosol. Phosphofructokinase (EC 2.7.1.11), encoded by pfkA or pfkB.
- D-Glucose 6-phosphate <-> D-Fructose 6-phosphate in the cytosol. Glucose-6-phosphate isomerase (EC 5.3.1.9), encoded by pgi.
- D-Glucose 1-phosphate + H2O -> D-Glucose + Phosphate in the cytosol. Glucose-1-phosphatase (EC 3.1.3.10), encoded by hxpA or yihX or yidA.
- ATP + D-Glucose -> ADP + D-Glucose 6-phosphate + H+ in the cytosol. Hexokinase (D-glucose:ATP) (EC 2.7.1.1, 2.7.1.2), encoded by glk.
- D-Glucose 6-phosphate + H2O -> D-Glucose + Phosphate in the cytosol. Glucose-6-phosphate phosphatase (EC 3.1.3.9, 3.1.3.58), encoded by ybiV or yigL or hxpA.
- Glycogen -> Branching glycogen in the cytosol. 1,4-alpha-glucan branching enzyme (glycogen -> bglycogen) (EC 2.4.1.18), encoded by glgB.
- Branching glycogen + Phosphate -> D-Glucose 1-phosphate in the cytosol. Glycogen phosphorylase (EC 2.4.1.1), encoded by malP or glgP.
- ATP + D-Glucose 1-phosphate + H+ -> ADPglucose + Diphosphate in the cytosol. Glucose-1-phosphate adenylyltransferase (EC 2.7.7.27), encoded by glgC.
- ADPglucose -> ADP + Glycogen + H+ in the cytosol. Glycogen synthase (ADPGlc) (EC 2.4.1.21), encoded by glgA.
- Glycogen + Phosphate -> D-Glucose 1-phosphate in the cytosol. Glycogen phosphorylase, encoded by glgP or malP.
- Branching glycogen -> Glycogen in the cytosol. Glycogen debranching enzyme (bglycogen -> glycogen) (EC 2.4.1.18), encoded by glgX.

Genes: eno, fsaA, fsaB, fbaA, fbaB, fbp, glpX, yggF, yidA, hxpA, yihX, agp, phoA, ybiV, yigL, gapA, glgB, glgP, malP, glgA, glgX, glgC, glk, aceF, lpd, aceE, pfkA, pfkB, pgi, pgk, gpmA, gpmM, ppsA, pykA, pykF, tpiA